bardoxolone methyl
Mus musculus, Comparative Toxicogenomics Database, MeSH C445068

Bardoxolone methyl results in increased expression of mRNA:
- Hmox1, Nfe2l2, Pparg (PMID 21289052)
- Fmo2, Zfp459 (PMID 25056779)

Bardoxolone methyl results in increased expression of protein:
- Hmox1, Nfe2l2, Pparg (PMID 21289052)
- Nqo1 (PMID 24530882)
- Srxn1 (PMID 27358234)

Interactions in context:
- bardoxolone methyl inhibits the reaction [Dietary Fats results in decreased phosphorylation of AKT1 protein] (PMID 27417254)
- bardoxolone methyl inhibits the reaction [Lipopolysaccharides results in increased expression of ARG1 mRNA] (PMID 26918785)
- bardoxolone methyl inhibits the reaction [Dietary Fats results in decreased expression of BDNF protein] (PMID 27417254)
- bardoxolone methyl inhibits the reaction [Lipopolysaccharides results in increased expression of and results in increased secretion of CCL11 protein] (PMID 26918785)
- bardoxolone methyl inhibits the reaction [Lipopolysaccharides results in increased expression of and results in increased secretion of CCL2 protein] (PMID 26918785)
- bardoxolone methyl inhibits the reaction [Lipopolysaccharides results in increased expression of and results in increased secretion of CCL3 protein] (PMID 26918785)
- bardoxolone methyl inhibits the reaction [Lipopolysaccharides results in increased expression of and results in increased secretion of CCL4 protein] (PMID 26918785)
- bardoxolone methyl inhibits the reaction [Lipopolysaccharides results in increased expression of and results in increased secretion of CCL5 protein] (PMID 26918785)
- bardoxolone methyl inhibits the reaction [Lipopolysaccharides results in increased expression of and results in increased secretion of CXCL2 protein] (PMID 26918785)
- bardoxolone methyl inhibits the reaction [Dietary Fats results in increased expression of and results in decreased phosphorylation of FOXO1 protein] (PMID 27417254)
- [bardoxolone methyl co-treated with aristolochic acid I] results in increased expression of HMOX1 mRNA (PMID 24530882)
- bardoxolone methyl promotes the reaction [aristolochic acid I results in increased expression of HMOX1 protein] (PMID 24530882)
- bardoxolone methyl inhibits the reaction [IFNG protein results in increased expression of NOS2] (PMID 17363558)
- bardoxolone methyl inhibits the reaction [Lipopolysaccharides results in increased expression of and results in increased secretion of IL10 protein] (PMID 26918785)
- bardoxolone methyl inhibits the reaction [Lipopolysaccharides results in increased expression of IL10 mRNA] (PMID 26918785)
- bardoxolone methyl inhibits the reaction [Lipopolysaccharides results in increased expression of and results in increased secretion of IL17A protein] (PMID 26918785)
- bardoxolone methyl inhibits the reaction [Dietary Fats results in increased expression of IL6 protein] (PMID 27417254)
- bardoxolone methyl promotes the reaction [Lipopolysaccharides results in increased expression of and results in increased secretion of IL6 protein] (PMID 26918785)
- bardoxolone methyl inhibits the reaction [Dietary Fats results in decreased phosphorylation of JAK2 protein] (PMID 27417254)
- bardoxolone methyl inhibits the reaction [aristolochic acid I results in increased expression of KEAP1 protein] (PMID 24530882)
- bardoxolone methyl inhibits the reaction [Dietary Fats results in decreased susceptibility to LEP protein] (PMID 27417254)
- bardoxolone methyl inhibits the reaction [Dietary Fats results in increased expression of LEP protein] (PMID 27417254)
- bardoxolone methyl inhibits the reaction [Lipopolysaccharides results in increased expression of and results in increased secretion of LIF protein] (PMID 26918785)
- bardoxolone methyl inhibits the reaction [aristolochic acid I results in decreased expression of and affects the localization of NFE2L2 protein] (PMID 24530882)
- bardoxolone methyl inhibits the reaction [aristolochic acid I results in decreased expression of NFE2L2 mRNA] (PMID 24530882)
- NFE2L2 gene mutant form results in decreased susceptibility to bardoxolone methyl (PMID 27633142)
- bardoxolone methyl inhibits the reaction [Dietary Fats results in decreased expression of NFKBIA protein] (PMID 25637688)
- [bardoxolone methyl co-treated with aristolochic acid I] results in increased expression of NQO1 mRNA (PMID 24530882)
- [bardoxolone methyl co-treated with aristolochic acid I] results in increased expression of NQO1 protein (PMID 24530882)
- bardoxolone methyl inhibits the reaction [Dietary Fats results in increased expression of PTPN1 protein] (PMID 27417254)
- bardoxolone methyl inhibits the reaction [Lipopolysaccharides results in increased expression of SOCS3 mRNA] (PMID 26918785)
- [bardoxolone methyl co-treated with Dietary Fats] results in decreased expression of STAT3 protein (PMID 25637688)
- bardoxolone methyl inhibits the reaction [Dietary Fats results in increased expression of STAT3 protein] (PMID 27417254)
- bardoxolone methyl inhibits the reaction [Dietary Fats results in decreased phosphorylation of TH protein] (PMID 25637688)
- [bardoxolone methyl co-treated with Dietary Fats] results in decreased expression of TNF protein (PMID 25637688)
- bardoxolone methyl inhibits the reaction [Dietary Fats results in increased expression of TNF] (PMID 26612656)
- bardoxolone methyl inhibits the reaction [Dietary Fats results in increased expression of TNF protein] (PMID 27417254)
- bardoxolone methyl promotes the reaction [Lipopolysaccharides results in increased expression of and results in increased secretion of TNF protein] (PMID 26918785)
- bardoxolone methyl promotes the reaction [Lipopolysaccharides results in increased expression of TNF mRNA] (PMID 26918785)
- bardoxolone methyl inhibits the reaction [Dietary Fats results in decreased expression of UCP2 protein] (PMID 25637688)
- bardoxolone methyl inhibits the reaction [Lipopolysaccharides results in increased expression of and results in increased secretion of VEGFA protein] (PMID 26918785)

Effects on cell and tissue processes:
- bardoxolone methyl inhibits the reaction [Dietary Fats results in increased cell migration], in Heart, Macrophages (PMID 26612656)
- bardoxolone methyl inhibits the reaction [Dietary Fats results in increased cell migration], in Kidney, Macrophages (PMID 26612656)
- bardoxolone methyl inhibits the reaction [Dietary Fats results in decreased cell population proliferation], in Adipose Tissue, Adipocytes (PMID 25637688)
- bardoxolone methyl inhibits the reaction [Lipopolysaccharides results in increased positive regulation of interleukin-10 production], in Macrophages (PMID 26918785)
- bardoxolone methyl inhibits the reaction [Lipopolysaccharides results in increased positive regulation of interleukin-17 production], in Macrophages (PMID 26918785)
- bardoxolone methyl promotes the reaction [Lipopolysaccharides results in increased positive regulation of interleukin-6 production], in Macrophages (PMID 26918785)
- bardoxolone methyl promotes the reaction [Lipopolysaccharides results in increased positive regulation of tumor necrosis factor production], in Macrophages (PMID 26918785)
- bardoxolone methyl inhibits the reaction [Lipopolysaccharides results in increased positive regulation of vascular endothelial growth factor production], in Macrophages (PMID 26918785)
- bardoxolone methyl inhibits the reaction [Dietary Fats affects regulation of cell size], in Adipose Tissue, Adipocytes (PMID 25637688)
- bardoxolone methyl affects regulation of macrophage activation, in Macrophages (PMID 26918785)
